Pathway: lipid IV(A) biosynthesis
Organism: Rhodopirellula baltica (strain DSM 10527 / NCIMB 13988 / SH1)

Class: Glycolipid biosynthesis

Sub-pathway: lipid IV(A) from (3R)-3-hydroxytetradecanoyl-[acyl-carrier-protein] and UDP-N-acetyl-alpha-D-glucosamine
Step 6 of 6: Tetraacyldisaccharide 4'-kinase, gene lpxK (RB7300), UniProt Q7UNW7, EC 2.7.1.130
  a lipid A disaccharide + ATP = a lipid IVA + ADP + H(+) [RHEA:67840]
  Function: Transfers the gamma-phosphate of ATP to the 4'-position of a tetraacyldisaccharide 1-phosphate intermediate (termed DS-1-P) to form tetraacyldisaccharide 1,4'-bis-phosphate (lipid IVA).
  Evidence for the pathway: by sequence model
